Pathway: neopentalenolactone biosynthesis
Organism: Streptomyces avermitilis (strain ATCC 31267 / DSM 46492 / JCM 5070 / NBRC 14893 / NCIMB 12804 / NRRL 8165 / MA-4680)

Class: Antibiotic biosynthesis

Member: Pentalenic acid synthase, gene cyp28 (SAV_7469), UniProt Q825I8, EC 1.14.15.11
  1-deoxypentalenate + reduced 2[4Fe-4S]-[ferredoxin] + O2 + 2 H(+) = pentalenate + oxidized 2[4Fe-4S]-[ferredoxin] + H2O [RHEA:34499] PMID:21081950
  Cofactors: heme
  Function: Catalyzes the conversion of 1-deoxypentalenic acid to pentalenic acid in the biosynthesis of neopentalenolactone antibiotic.
  Evidence for the pathway: experimental (PMID:21250661)
Member: Pentalenene synthase, gene ptlA (SAV_2998), UniProt Q82IY4, EC 4.2.3.7
  (2E,6E)-farnesyl diphosphate = pentalenene + diphosphate [RHEA:18081] PMID:16681390
  Cofactors: Mg(2+)
  Evidence for the pathway: experimental (PMID:21250661)
Member: Pentalenolactone F synthase, gene ptlD (SAV_2995), UniProt Q82IY7, EC 1.14.11.36, 1.14.11.-
  pentalenolactone D + 2 2-oxoglutarate + 2 O2 = pentalenolactone F + 2 succinate + 2 CO2 + H2O [RHEA:34579] PMID:21250661
  Cofactors: Fe(2+)
  Regulation: Activated by ascorbate.
  Function: Catalyzes the Fe(2+) and alpha-ketoglutarate-dependent oxidation of pentalenolactone D to pentalenolactone F. Also able to catalyze the oxidation of pentalenolactone D to pentalenolactone E. In presence of neopentalenolactone D, mediates production of PL308 and possibly neopentalenolactone E.
  Evidence for the pathway: experimental (PMID:21250661)
Member: Neopentalenolactone D synthase, gene ptlE (SAV_2994), UniProt Q82IY8, EC 1.14.13.171
  1-deoxy-11-oxopentalenate + NADPH + O2 + H(+) = neopentalenolactone D + NADP(+) + H2O [RHEA:34639] PMID:21250661
  Cofactors: FAD
  Function: Catalyzes the flavin-dependent Baeyer-Villiger oxidation of 1-deoxy-11-oxopentalenic acid to neopentalenolactone D in the biosynthesis of neopentalenolactone antibiotic.
  Evidence for the pathway: experimental (PMID:21250661)
Member: 1-deoxy-11-beta-hydroxypentalenate dehydrogenase, gene ptlF (SAV_2993), UniProt Q82IY9, EC 1.1.1.340
  1-deoxy-11beta-hydroxypentalenate + NAD(+) = 1-deoxy-11-oxopentalenate + NADH + H(+) [RHEA:34559] PMID:17178094
  Function: Catalyzes the oxidation of 1-deoxy-11-beta-hydroxypentalenic acid to 1-deoxy-11-oxopentalenic acid in the biosynthesis of neopentalenolactone antibiotic.
  Evidence for the pathway: experimental (PMID:21250661)
Member: 1-deoxypentalenic acid 11-beta-hydroxylase, gene ptlH (SAV_2991), UniProt Q82IZ1, EC 1.14.11.35
  1-deoxypentalenate + 2-oxoglutarate + O2 = 1-deoxy-11beta-hydroxypentalenate + succinate + CO2 [RHEA:34619] PMID:16704250, PMID:17942405
  Cofactors: Fe cation, L-ascorbate
  Function: Catalyzes the conversion of 1-deoxypentalenic acid to 11-beta-hydroxy-1-deoxypentalenic acid in the biosynthesis of neopentalenolactone antibiotic.
  Evidence for the pathway: experimental (PMID:21250661)
Member: Pentalenene oxygenase, gene ptlI (SAV_2999), UniProt Q82IY3, EC 1.14.15.32
  pentalenene + 4 reduced [2Fe-2S]-[ferredoxin] + 2 O2 + 4 H(+) = pentalen-13-al + 4 oxidized [2Fe-2S]-[ferredoxin] + 3 H2O [RHEA:31699] PMID:17017767
  Location: Membrane; Single-pass membrane protein
  Function: Catalyzes the conversion of pentalenene to pentalen-13-al by stepwise oxidation via pentalen-13-ol, a precursor of neopentalenolactone antibiotic.
  Evidence for the pathway: experimental (PMID:17017767, PMID:21250661)
